EC 1.5.1.50: dihydromonapterin reductase (BRENDA)
Reaction: 5,6,7,8-tetrahydromonapterin + NADP+ = 7,8-dihydromonapterin + NADPH + H+
Class: Oxidoreductases > Acting on the CH-NH group of donors > With NAD+ or NADP+ as acceptor
Synonyms: FolM, H2-MPt reductase, More, PA3437, pteridine reductase, PTR1, ydgB
BRENDA pathways: tetrahydrofolate metabolism
KEGG pathways: Folate biosynthesis; One carbon pool by folate
MetaCyc pathways: dTMP de novo biosynthesis (mitochondrial); folate transformations II (plants); folate transformations III (E. coli); tetrahydrofolate biosynthesis I; tetrahydromonapterin biosynthesis

Protein in Escherichia coli: folM (P0AFS3) [Giladi 2003, Pribat 2010, Bhojane 2014, Labine 2020]
Natural substrates and products in Escherichia coli: dihydromonapterin + NADPH + H+ -> tetrahydromoapterin + NADP+ [Labine 2020]
Substrates and products in Escherichia coli: no substrate: folic acid, biopterin. Enzyme is able to reduce dihydrofolate, EC 1.5.1.3 [Giladi 2003]; 6-hydroxymethyldihydropterin + NADPH + H+ -> ? + NADP+ (weak activity) [Pribat 2010]; 7,8-dihydrofolate + NADPH + H+ -> 5,6,7,8-tetrahydrofolate + NADP+ (product: activity of dihydrofolate reductase, EC 1.5.1.3. Activity with 7,8-dihydromonapterin is 16fold higher than that with 7,8-dihydrofolate) [Pribat 2010]; 7,8-dihydromonapterin + NADPH + H+ -> 5,6,7,8-tetrahydromonapterin + NADP+ [Pribat 2010]; no substrates: quinonoid form of dihydromonapterin, monapterin, dihydroneopterin [Pribat 2010]; isoform FolM possesses weak dihydrofolate reductase activity, EC 1.5.1.3 [Bhojane 2014]; 7,8-dihydrobiopterin + NADPH + H+ -> 5,6,7,8-tetrahydrobiopterin + NADP+ (low activity) [Labine 2020]; 7,8-dihydrofolate + NADPH + H+ -> 5,6,7,8-tetrahydrofolate + NADP+ (moderate activity) [Labine 2020]; dihydromonapterin + NADPH + H+ -> tetrahydromonapterin + NADP+ (best substrate) [Labine 2020]; although presumably not its primary physiological functions, this SDR pteridine reductase also exhibits dihydrofolate reductase (DHFR) activity in vitro. Substrate specificity, overview. No activity with biopterin and folate [Labine 2020]
Cofactors in Escherichia coli: no activity with NADH [Giladi 2003]; NADPH [Giladi 2003, Pribat 2010, Labine 2020]; NADH cannot replace NADPH as the cofactor [Pribat 2010]; NADPH (cofactor binding increases in presence of betaine, and weakens in presence of ethylene glycol and polyethylene glycol 400) [Bhojane 2014]
Inhibitors (-) in Escherichia coli: not inhibitory: trimethoprim [Giladi 2003]
KM in Escherichia coli: 0.147 mM for 7,8-dihydromonapterin (pH 6.0, 22°C) [Pribat 2010]
Function in Escherichia coli: physiological function (dihydroneopterin triphosphate epimerase folX and dihydromonapterin reductase folM are essential for Pseudomonas aeruginosa phenylalanine hydroxylase function in Escherichia coli) [Pribat 2010]; evolution (the enzyme belong to the short-chain dehydrogenase/reductase (SDR) family of enzymes. Despite the overall low sequence identity among members of the SDR family (about 15-30%), a central catalytic YX3K motif is highly conserved, as is an N-terminal glycine motif (TGX3GXG), involved in cofactor binding and recognition. The pteridine reductases in the SDR family have an arginine in place of the glycine at position 6 in this motif (TGX3RXG)) [Labine 2020]; enzyme structure modelling [Labine 2020]; physiological function (FolM produces tetrahydromonapterin (H4MPt), the cofactor of phenylalanine hydroxylase in specific bacteria. FolM from Escherichia coli displays activity only with the dihydro form of its pterin substrate) [Labine 2020]
Subunits in Escherichia coli: homodimer [Labine 2020]
pH optimum in Escherichia coli: 4.7 [Giladi 2003]
Stability in Escherichia coli: presence of betaine increases the stability of isoform FolM [Bhojane 2014]
Organic solvents in Escherichia coli: DMSO (both DMSO and ethylene glycol decrease the stability of isoform FolM) [Bhojane 2014]; Ethylene glycol (both DMSO and ethylene glycol decrease the stability of isoform FolM) [Bhojane 2014]
Cloning in Escherichia coli: gene folM, recombinant overexpression of N-terminally His6-tagged enzyme in Escherichia coli [Labine 2020]
Purification in Escherichia coli: recombinant His6-tagged enzyme from Escherichia coli by nickel affinity chromatography, and gel filtration [Labine 2020]
Names used in Escherichia coli: ydgB [Giladi 2003]; FolM [Bhojane 2014, Labine 2020]; cf. EC 1.5.1.33 [Labine 2020]; pteridine reductase [Labine 2020]

Protein in Pseudomonas aeruginosa: folM (Q9HYG9) [Labine 2020]
Natural substrates and products in Pseudomonas aeruginosa: 7,8-dihydromonapterin + NADPH + H+ -> 5,6,7,8-tetrahydromoapterin + NADP+ [Labine 2020]
Substrates and products in Pseudomonas aeruginosa: 7,8-dihydrobiopterin + NADPH + H+ -> 5,6,7,8-tetrahydrobiopterin + NADP+ (high activity) [Labine 2020]; 7,8-dihydrofolate + NADPH + H+ -> 5,6,7,8-tetrahydrofolate + NADP+ (best substrate) [Labine 2020]; 7,8-dihydromonapterin + NADPH + H+ -> 5,6,7,8-tetrahydromonapterin + NADP+ (high activity) [Labine 2020]; 7,8-dihydroneopterin + NADPH + H+ -> 5,6,7,8-tetrahydroneopterin + NADP+ (stereoisomer of biopterin, high activity) [Labine 2020]; substrate specificity, overview. No activity with biopterin and folate [Labine 2020]
Cofactors in Pseudomonas aeruginosa: NADPH [Labine 2020]
KM in Pseudomonas aeruginosa: 0.17 mM for 7,8-dihydromonapterin (recombinant enzyme, pH 6.0, 25°C) [Labine 2020]; 0.757 mM for 7,8-dihydrobiopterin (recombinant enzyme, pH 6.0, 25°C) [Labine 2020]; 0.9 mM for 7,8-dihydroneopterin (recombinant enzyme, pH 6.0, 25°C) [Labine 2020]
kcat in Pseudomonas aeruginosa: 0.7 s-1 for 7,8-dihydroneopterin (recombinant enzyme, pH 6.0, 25°C) [Labine 2020]; 0.8 s-1 for 7,8-dihydrobiopterin (recombinant enzyme, pH 6.0, 25°C) [Labine 2020]; 1.9 s-1 for 7,8-dihydromonapterin (recombinant enzyme, pH 6.0, 25°C) [Labine 2020]
kcat/KM in Pseudomonas aeruginosa: 0.78 mM-1 s-1 for 7,8-dihydroneopterin (recombinant enzyme, pH 6.0, 25°C) [Labine 2020]; 1.06 mM-1 s-1 for 7,8-dihydrobiopterin (recombinant enzyme, pH 6.0, 25°C) [Labine 2020]; 11.18 mM-1 s-1 for 7,8-dihydromonapterin (recombinant enzyme, pH 6.0, 25°C) [Labine 2020]
Specific activity in Pseudomonas aeruginosa: 1.63 µmol/min/mg (recombinant enzyme, pH 6.0, 25°C, substrate 7,8-dihydroneopterin) [Labine 2020]; 1.87 µmol/min/mg (recombinant enzyme, pH 6.0, 25°C, substrate 7,8-dihydrobiopterin) [Labine 2020]; 4.3 µmol/min/mg (recombinant enzyme, pH 6.0, 25°C, substrate 7,8-dihydromonapterin) [Labine 2020]
Function in Pseudomonas aeruginosa: evolution (the enzyme belong to the short-chain dehydrogenase/reductase (SDR) family of enzymes. Despite the overall low sequence identity among members of the SDR family (about 15-30%), a central catalytic YX3K motif is highly conserved, as is an N-terminal glycine motif (TGX3GXG), involved in cofactor binding and recognition. The pteridine reductases in the SDR family have an arginine in place of the glycine at position 6 in this motif (TGX3RXG)) [Labine 2020]; enzyme structure modelling [Labine 2020]; physiological function (FolM produces tetrahydromonapterin (H4MPt), the cofactor of phenylalanine hydroxylase in specific bacteria. Although PA3437 is originally defined as FolM and is encoded in a gene cluster with other genes involved in tetrahydromoapterin (H4MPt) biosynthesis (FolE and FolX), its high activity with dihydrofolate (H2F) implicates this pteridine reductase as a potential backup dihydrofolate reductase (DHFR)) [Labine 2020]
pH optimum in Pseudomonas aeruginosa: 6 (assay at) [Labine 2020]
Temperature optimum in Pseudomonas aeruginosa: 25 °C (assay at) [Labine 2020]
Cloning in Pseudomonas aeruginosa: gene folM, recombinant overexpression of N-terminally His6-tagged enzyme in Escherichia coli [Labine 2020]
Purification in Pseudomonas aeruginosa: recombinant His6-tagged enzyme from Escherichia coli by nickel affinity chromatography, and gel filtration [Labine 2020]
Names used in Pseudomonas aeruginosa: FolM [Labine 2020]; cf. EC 1.5.1.33 [Labine 2020]; PA3437 [Labine 2020]; pteridine reductase [Labine 2020]; PTR1 [Labine 2020]

Protein in Pseudomonas aeruginosa 1C / Pseudomonas aeruginosa ATCC 15692 / Pseudomonas aeruginosa CIP 104116 / Pseudomonas aeruginosa DSM 22644 / Pseudomonas aeruginosa JCM 14847 / Pseudomonas aeruginosa LMG 12228 / Pseudomonas aeruginosa PRS 101: folM (Q9HYG9) [Labine 2020]
Natural substrates and products in Pseudomonas aeruginosa 1C / Pseudomonas aeruginosa ATCC 15692 / Pseudomonas aeruginosa CIP 104116 / Pseudomonas aeruginosa DSM 22644 / Pseudomonas aeruginosa JCM 14847 / Pseudomonas aeruginosa LMG 12228 / Pseudomonas aeruginosa PRS 101: 7,8-dihydromonapterin + NADPH + H+ -> 5,6,7,8-tetrahydromoapterin + NADP+ [Labine 2020]
Substrates and products in Pseudomonas aeruginosa 1C / Pseudomonas aeruginosa ATCC 15692 / Pseudomonas aeruginosa CIP 104116 / Pseudomonas aeruginosa DSM 22644 / Pseudomonas aeruginosa JCM 14847 / Pseudomonas aeruginosa LMG 12228 / Pseudomonas aeruginosa PRS 101: 7,8-dihydrobiopterin + NADPH + H+ -> 5,6,7,8-tetrahydrobiopterin + NADP+ (high activity) [Labine 2020]; 7,8-dihydrofolate + NADPH + H+ -> 5,6,7,8-tetrahydrofolate + NADP+ (best substrate) [Labine 2020]; 7,8-dihydromonapterin + NADPH + H+ -> 5,6,7,8-tetrahydromonapterin + NADP+ (high activity) [Labine 2020]; substrate specificity, overview. No activity with biopterin and folate [Labine 2020]

References:
[Giladi 2003] Giladi, M.; Altman-Price, N.; Levin, I.; Levy, L.; Mevarech, M. FolM, a new chromosomally encoded dihydrofolate reductase in Escherichia coli (2003), J. Bacteriol., 185, 7015-7018.
[Pribat 2010] Pribat, A.; Blaby, I.K.; Lara-Nunez, A.; Gregory, J.F.; de Crecy-Lagard, V.; Hanson, A.D. FolX and FolM are essential for tetrahydromonapterin synthesis in Escherichia coli and Pseudomonas aeruginosa (2010), J. Bacteriol., 192, 475-482.
[Bhojane 2014] Bhojane, P.P.; Duff, M.R.; Patel, H.C.; Vogt, M.E.; Howell, E.E. Investigation of osmolyte effects on FolM: comparison with other dihydrofolate reductases (2014), Biochemistry, 53, 1330-1341.
[Labine 2020] Labine, M.; DePledge, L.; Feirer, N.; Greenwich, J.; Fuqua, C.; Allen, K. Enzymatic and mutational analysis of the PruA pteridine reductase required for pterin-dependent control of biofilm formation in Agrobacterium tumefaciens (2020), J. Bacteriol., 202, e00098-20 .